MNXR135481: reaction in the MetaNetX namespace

Reaction: Protein histidine = Protein N(pi)-phospho-L-histidine
Not balanced or not checked.
Compounds:
- Protein histidine (MNXM3704; keggC:C00615), C7H8N4O2*2, charge 0, SMILES [*]NC(=O)[C@H](CC1=CNC=N1)NC([*])=O
- Protein N(pi)-phospho-L-histidine (MNXM90093; keggC:C04261), C7H9N4O5P*2, charge 0, SMILES [*]NC(=O)[C@H](CC1=CN=CN1P(=O)(O)O)NC([*])=O
EC numbers: 2.7.1.69 (Transferred entry: 2.7.1.191, 2.7.1.192, 2.7.1.193, 2.7.1.194, 2.7.1.195, 2.7.1.196, 2.7.1.197, 2.7.1.198, 2.7.1.199, 2.7.1.200, 2.7.1.201, 2.7.1.202, 2.7.1.203, 2.7.1.204, 2.7.1.205, 2.7.1.206, 2.7.1.207 and 2.7.1.208)

The same reaction in each source database:
- ModelSEED rxn07075: Protein N-pros-phosphohistidine = Protein histidine
